Organism: Homo sapiens
Source: UniProt family, family

Members (5):
SNTA1, SNTB1, SNTB2, SNTG1, SNTG2

Category: Syntrophin